D-galactose degradation V (Leloir pathway)
Source: HumanCyc, through Pathway Commons. Organism: Homo sapiens.
Genes (6): GALE, GALK1, GALM, GALT, PGM1, PGM2
Small molecules (8): D-glucopyranose 6-phosphate; UDP-alpha-D-galactose(2-); UDP-alpha-D-glucose(2-); alpha-D-galactose; alpha-D-galactose 1-phosphate(2-); alpha-D-glucose 1-phosphate(2-); beta-D-galactose; magnesium(2+)
Pathway Commons derived these pairs by rule from the database's reactions. Any PMIDs belong to those reactions, and may not test the pair.

Relations between its molecules:
- magnesium(2+) affects PGM2 [PMID 2533352].
- GALE catalyses a step that precedes the step catalysed by GALT [PMID 1897530, 2011574, 8198125, 8551426, 9973283, 10801319 and 2 more].
- GALK1 catalyses a step that precedes the step catalysed by GALT [PMID 1897530, 2011574, 7542884, 8198125, 8551426, 12694189 and 1 more].
- GALM catalyses a step that precedes the step catalysed by GALK1 [PMID 12694189, 12753898].
- GALT catalyses a step that precedes the step catalysed by GALE [PMID 1897530, 2011574, 9973283, 10801319, 15175331, 16385452 and 1 more]; PGM1, PGM2 [PMID 2533352].
- beta-D-galactose is consumed under control of GALM [PMID 12753898].
- alpha-D-galactose is consumed under control of GALK1 [PMID 12694189].
- D-glucopyranose 6-phosphate is consumed under control of PGM1, PGM2 [PMID 2533352].
- Each of alpha-D-galactose 1-phosphate(2-), UDP-alpha-D-glucose(2-) is consumed under control of GALT.
- alpha-D-glucose 1-phosphate(2-) is consumed under control of PGM1, PGM2 [PMID 2533352, 4829444].
- UDP-alpha-D-galactose(2-) is consumed under control of GALE [PMID 9973283, 10801319, 15175331, 16385452, 22613355].
- beta-D-galactose is used to produce alpha-D-galactose.
- alpha-D-galactose is used to produce alpha-D-galactose 1-phosphate(2-).
- D-glucopyranose 6-phosphate is used to produce alpha-D-glucose 1-phosphate(2-).
- alpha-D-galactose 1-phosphate(2-) is used to produce alpha-D-glucose 1-phosphate(2-) [PMID 12923184]; UDP-alpha-D-galactose(2-).
- alpha-D-glucose 1-phosphate(2-) is used to produce D-glucopyranose 6-phosphate.
- UDP-alpha-D-glucose(2-) is used to produce UDP-alpha-D-galactose(2-), alpha-D-glucose 1-phosphate(2-).
- UDP-alpha-D-galactose(2-) is used to produce UDP-alpha-D-glucose(2-).
- GALE controls production of UDP-alpha-D-glucose(2-) [PMID 9973283, 15175331].
- GALK1 controls production of alpha-D-galactose 1-phosphate(2-) [PMID 4371022, 12694189].
- GALM controls production of alpha-D-galactose [PMID 12753898].
- GALT controls production of alpha-D-glucose 1-phosphate(2-); UDP-alpha-D-galactose(2-) [PMID 1897530, 2011574].
- Each of PGM1, PGM2 controls production of D-glucopyranose 6-phosphate [PMID 2533352]; alpha-D-glucose 1-phosphate(2-) [PMID 2533352, 4829444].
- alpha-D-galactose 1-phosphate(2-) reacts with UDP-alpha-D-glucose(2-).